VU0467154
Type: synthetic organic

Targets:
M4 receptor [Chrm4] (allosteric modulator, positive; pEC50 7.8; rat; PMID 25137629)
M4 receptor [CHRM4] (allosteric modulator, positive; pEC50 6.2; human; PMID 25137629, 37248726, 26508634)
M4 receptor (allosteric modulator, positive; pEC50 6.0; monkey; PMID 25137629)